mtrex (ZFIN:ZDB-GENE-040426-2854)
GO-CAM causal activity model. Organism: Danio rerio.

Annotated activities:
- mtrex acts causally upstream of or within positive regulation of cell division [PMID 17542649]
- mtrex acts causally upstream of or within fin regeneration [PMID 17542649]